4-Hydroxyderricin Promotes Apoptosis and Cell Cycle Arrest through Regulating PI3K/AKT/mTOR Pathway in Hepatocellular Cells
4-Hydroxyderricin Promotes Apoptosis and Cell Cycle Arrest through Regulating PI3K/AKT/mTOR Pathway in Hepatocellular Cells. Xiang Gao, et al. Foods. 2021 Sep;10(9):2036. PMC8468691, F6

Proposed mechanism for 4-HD inducing apoptosis and cycle arrest in HCC cells through the PI3K/AKT/m-TOR signaling pathway. ⊥ indicates an inhibitory effect and → indicates a promoting effect.

Candidate Homo sapiens genes, from OCR of the figure and alias matching: MTOR, CDK4, CCND1, CDK1, CCNB1, BAX, APAF1
